EC 4.3.1.7: ethanolamine ammonia-lyase (BRENDA) (part 1 of 2)
Reaction: ethanolamine = acetaldehyde + NH3
Class: Lyases > Carbon-nitrogen lyases > Ammonia-lyases
Synonyms: AEL, ammonia-lyase, ethanolamine, EAL, ethanolamine ammonia lyase, ethanolamine ammonia-lyase, ethanolamine ammonia-lyase BMC, ethanolamine deaminase, ethanolamine-ammonia lyase, eut-L, EutB, eutBC
KEGG pathways: Glycerophospholipid metabolism
MetaCyc pathways: ethanolamine utilization; isopropylamine degradation

Protein:
- Clostridium sp., Escherichia coli, Klebsiella aerogenes, Salmonella enterica subsp. enterica serovar Typhimurium, Rhodococcus sp., Rhodococcus sp. N186/21, Salmonella enterica, Homo sapiens [Kaplan 1971, Scarlett 1976, Diziol 1980, Grissom 1997, O'Brien 1985, Kaplan 1968, Bradbeer 1965, De Mot 1994, Blackwell 1976, Joblin 1976, Wallis 1979, Blackwell 1978, Roof 1988, Faust 1992, Faust 1990, Warncke 2005, Fukuoka 2005, Mori 2004, Brinsmade 2005, Poyner 2006, Jones 2007, Sun 2006, Nikolakakis 2009, Bender 2008, Sun 2008]
- further papers [Robertson 2009, Zhu 2008, Warncke 1999, Wang 2008, Jones 2009, Akita 2010, Sagermann 2009, Zhu 2010, Robertson 2011, Mori 2014, Kohne 2017, Jones 2015]
- constitutive mutant; Escherichia coli [Pennington 1981]
- enzyme activity rapidly declines in the stationary phase of growth; Leifsonia aquatica [Blackwell 1976]
- eutB (P19264), eutC (P19265) (heavy chain: P19264, light chain: P19265); Salmonella enterica subsp. enterica serovar Typhimurium [Bovell 2013]
- eutC (P19636); Escherichia coli [Shibata 2010a, Shibata 2011, Shibata 2010b]
- eutC (Q720Q2); Listeria monocytogenes [Tsoy 2009]

Reaction and mechanism:
- ethanolamine = acetaldehyde + NH3 (hydrogen transfer mechanism involves a second intermediate hydrogen carrier in addition to the cofactor); Clostridium sp. [O'Brien 1985]
- ethanolamine = acetaldehyde + NH3 (the C-Co bond of adenosylcob(III)alamin undergoes homolysis to produce the 5'-deoxyadenosyl radical and cob(II)-alamin radical pair); Salmonella enterica subsp. enterica serovar Typhimurium [Grissom 1997]

Natural substrates and products:
- ethanolamine ammonia-lyase microcompartment is composed of five different shell proteins that have been proposed to assemble into symmetrically shaped polyhedral particles of varying sizes; Escherichia coli [Nikolakakis 2009]
- inducible enzyme; Clostridium sp. [Bradbeer 1965]
- the radical intermediate is a substrate radical; Salmonella enterica subsp. enterica serovar Typhimurium [Warncke 1999]
- ethanolamine -> ? (first enzyme in ethanolamine degradation); Salmonella enterica subsp. enterica serovar Typhimurium [Roof 1988]
- ethanolamine -> acetaldehyde + NH3; Salmonella enterica subsp. enterica serovar Typhimurium [Poyner 2006, Jones 2007, Sun 2006, Sun 2008, Zhu 2008]
- ethanolamine -> acetaldehyde + NH3 (Escherichia coli has evolved specialized organelles (microcompartments) for the degradation of small molecular compounds such as ethanolamine and propanediol); Escherichia coli [Nikolakakis 2009]
- ethanolamine -> acetaldehyde + NH3 (elimination of ammonia from the vicinal position of short chain amino alcohol to give the corresponding oxo product); Salmonella enterica subsp. enterica serovar Typhimurium [Bender 2008]
- ethanolamine -> acetaldehyde + NH3 (ethanolamine ammonia-lyase and coenzyme B12 are necessary and sufficient to grow on ethanolamine); Salmonella enterica [Brinsmade 2005]
- ethanolamine => acetaldehyde + NH3 (The family of vitamin B12 coenzyme-dependent enzymes catalyzes the radical-mediated cleavage of unactivated C-H bonds and associated 1,2-cross-migrations of hydrogen and alkyl, carbonyl, hydroxyl, or amino groups); Salmonella enterica subsp. enterica serovar Typhimurium [Warncke 1999]

Substrates and products:
- (2R)-2-aminopropanol -> ? (deamination with inversion of configuration); Clostridium sp. [Diziol 1980]
- (2S)-2-aminopropanol -> propionaldehyde + ? (deamination with retention of configuration); Clostridium sp. [Diziol 1980]
- (R)-2-aminopropanol -> propanal + NH3; Salmonella enterica subsp. enterica serovar Typhimurium [Poyner 2006]
- (S)-1-amino-2-propanol -> propanal + NH3 (inactive substrate analogue, which binds to the substrate binding site in EAL but does not form the cob(II)alamin-substrate radical pair state); Salmonella enterica subsp. enterica serovar Typhimurium [Robertson 2009]
- (S)-2-aminopropanol -> ?; Salmonella enterica subsp. enterica serovar Typhimurium [Sun 2008]
- (S)-2-aminopropanol -> propanal + NH3; Salmonella enterica subsp. enterica serovar Typhimurium [Poyner 2006]
- (S)-2-aminopropanol <=> propanal + NH3 (building of a enzyme-coenzyme-substrate ternary complex, the steps are: radical pair separation, first hydrogen atom transfer, radical rearrangement, second hydrogen atom transfer, radical pair recombination, and product release/substrate binding); Homo sapiens [Wang 2008]
- acetaldehyde + NH3 <=> ethanolamine (by selectively deuterating the substrate (ethanolamine) and/or the beta-carbon of the 5'-deoxyadenosyl moiety of the intrinsiccoenzyme B12, it is possible to experimentally probe both the forward and reverse hydrogen atom transfers between the 5'-deoxyadenosyl radical and substrate during single turnover stopped-flow measurements); Salmonella enterica [Jones 2015]
- ethanolamine -> acetaldehyde + NH3; Clostridium sp., Escherichia coli, Klebsiella aerogenes, Salmonella enterica subsp. enterica serovar Typhimurium, Rhodococcus sp., Rhodococcus sp. N186/21, Leifsonia aquatica [Kaplan 1971, Scarlett 1976, Diziol 1980, Grissom 1997, O'Brien 1985, Kaplan 1968, Bradbeer 1965, Pennington 1981, De Mot 1994, Blackwell 1976, Joblin 1976, Wallis 1979, Blackwell 1978, Roof 1988, Faust 1992, Faust 1990, Bovell 2013, Mori 2014]
- ethanolamine -> acetaldehyde + NH3 (assay at pH 8.0, 37°C, reaction terminated by adding potassium citrate buffer); Escherichia coli [Akita 2010]
- ethanolamine -> acetaldehyde + NH3 (insights into the molecular mechanism of the radical rearrangement and radical migration reactions in ethanolamine deaminase); Salmonella enterica subsp. enterica serovar Typhimurium [Warncke 2005]
- ethanolamine -> acetaldehyde + NH3 (two dynamical regimes of the substrate radical rearrangement reaction in B12-dependent ethanolamine ammonia-lyase resolve contributions of native protein configurations and collective configurational fluctuations to catalysis); Salmonella enterica subsp. enterica serovar Typhimurium [Kohne 2017]
- ethanolamine <=> acetaldehyde + NH3 (by selectively deuterating the substrate (ethanolamine) and/or the beta-carbon of the 5'-deoxyadenosyl moiety of the intrinsic coenzyme B12, it is possible to experimentally probe both the forward and reverse hydrogen atom transfers between the 5'-deoxyadenosyl radical and substrate during single turnover stopped-flow measurements); Salmonella enterica [Jones 2015]

Cofactors:
- adenosylcobalamin; Escherichia coli, Salmonella enterica subsp. enterica serovar Typhimurium, Listeria monocytogenes [Fukuoka 2005, Poyner 2006, Jones 2007, Sun 2006, Tsoy 2009, Akita 2010, Mori 2014]
- adenosylcobalamin (Km 0.0005 mM); Salmonella enterica subsp. enterica serovar Typhimurium [Faust 1992]
- adenosylcobalamin (dependent on); Clostridium sp., Salmonella enterica subsp. enterica serovar Typhimurium [O'Brien 1985, Wallis 1979, Faust 1992, Warncke 2005]
- adenosylcobalamin (marked angular strains and tensile forces induced by tight enzyme-coenzyme interactions are responsible for breaking the coenzyme-Co-C bond. A major structural change upon substrate binding is not observed with this particular enzyme. Glu287, one of the substrate-binding residues, has a direct contact with the ribose group of the modeled adenosylcobalamin, which may contribute to the substrate-induced additional labilization of the Co-C bond); Escherichia coli [Shibata 2010b]
- adenosylcobalamin (pulsed-laser photolysis of substrate-triggered cleavage of the cobalt-carbon bond and formation of the cob(II)alamin-5'-deoxyadenosyl radical pair in the adenosylcobalamin-dependent ethanolamine ammonia-lyase. Visible absorption spectra of holo-ethanolamine ammonia-lyase and ternary complex are comparable, indicating that the binding of substrate does not labilize the cofactor cobalt-carbon bond by significantly distorting the equilibrium structure. Following the substrate trigger, the protein interacts with the cofactor to contiguously guide the cleavage of the Co-C bond, at every step along the cleavage coordinate, starting from the equilibrium configuration of the ternary complex. The cleavage is represented by a diagonal trajectory across a free energy surface, that is defined by chemical, Co-C separation, and protein configuration coordinates); Salmonella enterica subsp. enterica serovar Typhimurium [Robertson 2011]
- adenosylcobalamin (the holoenzyme of adenosylcobalamin-dependent ethanolamine ammonia lyase undergoes suicidal inactivation during catalysis as well as inactivation in the absence of substrate. The inactivation involves the irreversible cleavage of the Co-C bond of the coenzyme. Inactivated holoenzyme undergoes rapid and continuous reactivation in the presence of ATP, Mg2+ and free adensosylcobalamin. EutA is essential for reactivation. Reactivation and activation occur through the exchange of modified coenzyme for free intact adenosylcobalamin); Escherichia coli [Mori 2004]
- adenosylcobalamin (vitamine B12 coenzyme); Salmonella enterica subsp. enterica serovar Typhimurium [Warncke 1999]
- cobamide (5,6-dimethylbenzimidazolylcobamide coenzyme, Km: 0.00082 mM, and benzimidazolylcobamide, Km: 0.0004 mM, are active as cofactors); Clostridium sp. [Bradbeer 1965]
- cobamide (Km-value for alpha-(5,6-dimethylbenzimidazolyl)cobamide coenzyme: 0.0015 mM, Km-value for alpha-(benzimidazolyl)cobamide coenzyme: 0.00019 mM, Km-value for alpha-(adenylyl)cobamide coenzyme: 0.00077 mM); Clostridium sp. [Kaplan 1968]
- cobamide (Km-values of cobamide coenzymes); Clostridium sp. [Kaplan 1971]
- cobamide (dependent on); Clostridium sp. [Kaplan 1971, Kaplan 1968]
- cobamide (the bound cobalamin is identified as a "base-on" CoII psi-cobalamin); Clostridium sp. [Joblin 1976]
- coenzyme B12 (adenosylcobalamin); Salmonella enterica subsp. enterica serovar Typhimurium, Homo sapiens [Sun 2008, Robertson 2009, Zhu 2008, Wang 2008]
- coenzyme B12 (adenosylcobalamin, 70% of the enzyme-bound adenosylcobalamin is cleaved to cob(2)-alamin in the steady state of the reaction); Salmonella enterica subsp. enterica serovar Typhimurium [Bender 2008]
- coenzyme B12 (dependent on); Salmonella enterica subsp. enterica serovar Typhimurium, Salmonella enterica [Kohne 2017, Jones 2015]
- vitamin B12; Escherichia coli, Klebsiella aerogenes [Blackwell 1976]
- vitamin B12 (Km: 0.0001 mM); Escherichia coli, Klebsiella aerogenes [Scarlett 1976]
- vitamin B12 (Km: 0.00042 mM); Escherichia coli [Blackwell 1978]
- vitamin B12 (Km: 0.002-0.005 mM); Leifsonia aquatica [Blackwell 1976]
- vitamin B12 (required); Escherichia coli, Klebsiella aerogenes [Scarlett 1976]
- vitamin B12 (the C-Co bond of adenosylcob(III)alamin undergoes homolysis to produce the 5'-deoxyadenosyl radical and cob(II)-alamin radical pair); Salmonella enterica subsp. enterica serovar Typhimurium [Grissom 1997]

Metals and ions:
- Co2+ (cobalt-carbon bond cleavage depends obligatorily on substrate binding in all adenosylcobalamin-dependent enzymes, with the exception of ribonucleotide triphosphate reductase, which can cleave the bond upon binding a nucleotide triphosphate activator); Salmonella enterica subsp. enterica serovar Typhimurium [Warncke 1999]
- Co2+ (included in cofactor B12); Homo sapiens [Wang 2008]
- Co2+ (included in the cofactor B12); Salmonella enterica subsp. enterica serovar Typhimurium [Bender 2008]
- Co2+ (included in the cofactor, essential for enzyme binding); Salmonella enterica subsp. enterica serovar Typhimurium [Zhu 2008]
- Co2+ (substrate binding is required for cobalt-carbon bond cleavage in the native system.); Salmonella enterica subsp. enterica serovar Typhimurium [Robertson 2009]
- K+ (Km: 0.47 mM); Clostridium sp. [Kaplan 1971, Kaplan 1968]
- K+ (not required); Escherichia coli [Blackwell 1978]
- K+ (required); Clostridium sp. [Kaplan 1971, Kaplan 1968]
- NH4+ (can replace K+); Clostridium sp. [Kaplan 1968]
- Rb+ (can replace K+); Clostridium sp. [Kaplan 1971]

Activators (+):
- tris-(2-carboxyethyl) phosphine (leads to 25fold increase in kcat); Salmonella enterica subsp. enterica serovar Typhimurium [Bovell 2013]

Inhibitors (-):
- the holoenzyme of adenosylcobalamin-dependent ethanolamine ammonia lyase undergoes suicidal inactivation during catalysis as well as inactivation in the absence of substrate. The inactivation involves the irreversible cleavage of the Co-C bond of the coenzyme. Inactivated holoenzyme undergoes rapid and continuous reactivation in the presence of ATP, Mg2+ and free adensosylcobalamin. EutA is essential for reactivation. Reactivation and activation occur through the exchange of modified coenzyme for free intact adenosylcobalamin; Escherichia coli [Mori 2004]
- (S)-1-amino-2-propanol (inactive substrate analogue); Salmonella enterica subsp. enterica serovar Typhimurium [Robertson 2009]
- 1-amino-2-propanol; Clostridium sp. [Kaplan 1971, Kaplan 1968]
- 2-(dimethylamino)ethanol; Clostridium sp. [Kaplan 1971, Kaplan 1968]
- 2-(methylamino)ethanol; Clostridium sp. [Kaplan 1971, Kaplan 1968]
- 2-amino-1-butanol; Clostridium sp. [Kaplan 1971, Kaplan 1968]
- 2-amino-2-methyl-1-propanol; Clostridium sp. [Kaplan 1968]
- 3-aminopropanol; Clostridium sp. [Kaplan 1971, Kaplan 1968]
- adenosylmethylcobalamin (0.1% coenzyme activity compared to adenosylcobalamin, holoenzyme with adenosylmethylcobalamin undergoes rapid inactivation); Escherichia coli [Fukuoka 2005]
- cobamide coenzyme (inactivated in absence of substrate); Clostridium sp. [Kaplan 1968]
- cyanocobalamin; Clostridium sp. [Bradbeer 1965]
- cyanocobalamin (irreversible); Clostridium sp., Escherichia coli [Kaplan 1971, Blackwell 1978]
- DL-1,3-diaminopropan-2-ol (competitive); Escherichia coli [Blackwell 1978]
- DL-1-aminopropan-2-ol (competitive); Escherichia coli [Blackwell 1978]
- DL-2-amino-1-propanol; Clostridium sp. [Kaplan 1971]
- ethanolamine (10 mM); Leifsonia aquatica [Blackwell 1976]
- ethylene glycol (inactivates the EAL holoenzyme); Homo sapiens [Wang 2008]
- hydroxycobalamin; Clostridium sp. [Bradbeer 1965]
- hydroxycobalamin (irreversible); Clostridium sp. [Kaplan 1971]
- hydroxycobalamin (irreversible; noncompetitive); Escherichia coli [Blackwell 1978]
- hydroxyethylhydrazine (the latter suicide inhibitor effects a stoichiometric conversion of enzyme-bound adenosylcobalamin into its cleaved form cob(II)alamin); Salmonella enterica subsp. enterica serovar Typhimurium [Bender 2008]
- iodoacetamide; Escherichia coli [Akita 2010]
- iodoacetamide (in absence of ethanolamine); Escherichia coli [Blackwell 1978]
- L-2-Aminopropan-1-ol; Clostridium sp. [Kaplan 1971, Kaplan 1968]
- L-2-Aminopropan-1-ol (competitive); Escherichia coli [Blackwell 1978]
- Li+; Clostridium sp. [Kaplan 1968]
- methanol (inactivates the EAL holoenzyme); Homo sapiens [Wang 2008]
- methylcobalamin; Clostridium sp. [Bradbeer 1965]
- methylcobalamin (irreversible); Clostridium sp., Escherichia coli [Kaplan 1971, Blackwell 1978]
- Na+; Clostridium sp. [Kaplan 1971, Kaplan 1968]
- p-chlormercuribenzoate; Escherichia coli [Akita 2010]
- p-chloromercuriphenylsulfonate; Clostridium sp. [Kaplan 1971, Kaplan 1968]
- p-hydroxymercuribenzoate (0.0001 mM, 50% inhibition; even in the presence of ethanolamine); Escherichia coli [Blackwell 1978]
- Urea (above 1 mM); Escherichia coli [Blackwell 1978]

Ki:
- 0.0001 mM for p-hydroxymercuribenzoate; Escherichia coli [Blackwell 1978]
- 0.039 mM for (S)-1-amino-2-propanol (dissociation constant for interaction with holo-EAL); Salmonella enterica subsp. enterica serovar Typhimurium [Robertson 2009]

IC50:
- 0.0003 mM for p-chlormercuribenzoate (wild-type enzyme); Escherichia coli [Akita 2010]
- 0.07 mM for iodoacetamide (wild-type enzyme); Escherichia coli [Akita 2010]
- for iodoacetamide (truncated enzymes, value between 0.07 to 0.24); Escherichia coli [Akita 2010]
- for p-chlormercuribenzoate (truncated enzymes, value around 0.0013); Escherichia coli [Akita 2010]

KM:
- a dissociation constant for coenzyme B12 binding to EAL of 0.0005 mM is estimated from the Michaelis constant, which indicates that the free cofactor represents 4% of the total cofactor in the sample; Salmonella enterica subsp. enterica serovar Typhimurium [Robertson 2009]
- the transient decay reaction kinetics of the 1,1,2,2-2H4-aminoethanol generated CoII-substrate radical pair catalytic intermediate involve sequential passage through the rearrangement step substrate radical to product radical, and the step product radical to diamagnetic product involves hydrogen atom transfer from carbon C5' of the adenosine moiety of the cofactor to the product radical C2 center. The decay kinetics for the 2H-substrate radical over 190-207 K represent two non-interacting populations. The fast observed rate constant kobs represents the rate constant for the radical rearrangement, and this step is the rate determining step in substrate radical decay; Salmonella enterica subsp. enterica serovar Typhimurium [Zhu 2010]
- 0.000055 mM for adenosylcobalamin (wild-type enzyme); Escherichia coli [Akita 2010]
- 0.0008 mM for (S)-2-aminopropanol; Salmonella enterica subsp. enterica serovar Typhimurium [Poyner 2006]
- 0.0019 mM for ethanolamine; Salmonella enterica subsp. enterica serovar Typhimurium [Poyner 2006]
- 0.0033 mM for ethanolamine (run 2, pH 8, 37°C, wild-type); Escherichia coli [Mori 2014]
- 0.0082 mM for ethanolamine (wild-type enzyme); Escherichia coli [Akita 2010]
- 0.009 mM for (R)-2-aminopropanol; Salmonella enterica subsp. enterica serovar Typhimurium [Poyner 2006]
- 0.0136 mM for ethanolamine (wild-type); Salmonella enterica subsp. enterica serovar Typhimurium [Sun 2008]
- 0.022 mM for ethanolamine; Clostridium sp. [Kaplan 1971, Kaplan 1968]
- 0.022 mM for ethanolamine (reconstituted EAL (from EutB and EutC subunits), pH 7.5, 25°C); Salmonella enterica subsp. enterica serovar Typhimurium [Bovell 2013]
- 0.029 mM for ethanolamine; Clostridium sp. [Bradbeer 1965]
- 0.03 mM for ethanolamine (pH 7); Escherichia coli [Blackwell 1978]
- 0.0316 mM for ethanolamine (purified EAL, pH 7.5, 25°C); Salmonella enterica subsp. enterica serovar Typhimurium [Bovell 2013]
- 0.17 mM for (S)-2-aminopropanol (binding to apo-EAL at 25°C in buffered aqueous solution); Homo sapiens [Wang 2008]
- 0.2 mM for ethanolamine; Escherichia coli, Klebsiella aerogenes [Scarlett 1976, Blackwell 1976]
- 0.21 mM for ethanolamine (run 2, pH 8, 37°C, mutant N193D); Escherichia coli [Mori 2014]
- 0.21 mM for ethanolamine (run 2, pH 8, 37°C, mutant R160K); Escherichia coli [Mori 2014]
- 0.22 mM for ethanolamine (run 2, pH 8, 37°C, mutant Q162H); Escherichia coli [Mori 2014]
- 0.3 mM for ethanolamine (pH 5.8); Escherichia coli [Blackwell 1978]
- 0.41 mM for ethanolamine (R160K EAL shows a 30fold increase relative to wild-type enzyme); Salmonella enterica subsp. enterica serovar Typhimurium [Sun 2008]
- 0.73 mM for ethanolamine (run 2, pH 8, 37°C, mutant Q162E); Escherichia coli [Mori 2014]
- 1-2 mM for ethanolamine; Leifsonia aquatica [Blackwell 1976]
- for adenosylcobalamin (truncated enzymes, value between 0.000041 and 0.000078); Escherichia coli [Akita 2010]
- for ethanolamine (truncated enzymes, value between 0.0059 and 0.0076); Escherichia coli [Akita 2010]

kcat:
- Comparison of the rates of steady-state turnover of coenzyme B12-dependent enzymes (kcat 10-100 1/s at 25°C) with the rate of cleavage of the cobalt-carbon bond of coenzyme B12 in solution reveals that the enzyme increases the cleavage rate more than 100000000000fold; Homo sapiens [Wang 2008]
- mutant R160A displays no detectable catalytic turnover with ethanolamine as subtrate; Salmonella enterica subsp. enterica serovar Typhimurium [Sun 2008]
- the steady-state accumulation, and subsequent cryotrapping, of the Co2-substrate radical pair as the only detectable paramagnetic intermediate, suggest that the step after Co2-substrate radical pair formation is at least partially rate limiting for steady-state turnover; Salmonella enterica subsp. enterica serovar Typhimurium [Zhu 2008]
- 0.036 s-1 for ethanolamine (run 1, pH 8, 37°C, mutant E287A); Escherichia coli [Mori 2014]
- 0.038 s-1 for ethanolamine (run 2, pH 8, 37°C, mutant D362N); Escherichia coli [Mori 2014]
- 0.051 s-1 for ethanolamine (run 2, pH 8, 37°C, mutant Q162K); Escherichia coli [Mori 2014]
- 0.066 s-1 for ethanolamine (run 2, pH 8, 37°C, mutant E287H); Escherichia coli [Mori 2014]
- 0.067 s-1 for (R)-2-aminopropanol; Salmonella enterica subsp. enterica serovar Typhimurium [Poyner 2006]
- 0.085 s-1 for ethanolamine (run 1, pH 8, 37°C, mutant D362A); Escherichia coli [Mori 2014]
- 0.086 s-1 for ethanolamine (run 2, pH 8, 37°C, mutant E287Q); Escherichia coli [Mori 2014]
- 0.12 s-1 for (S)-2-aminopropanol; Salmonella enterica subsp. enterica serovar Typhimurium [Poyner 2006]
- 0.67 s-1 for ethanolamine (run 2, pH 8, 37°C, mutant D362E); Escherichia coli [Mori 2014]
- 1 s-1 for ethanolamine (run 1, pH 8, 37°C, mutant R160A); Escherichia coli [Mori 2014]
- 1.3 s-1 for ethanolamine (run 1, pH 8, 37°C, mutant N193A); Escherichia coli [Mori 2014]
- 110 s-1 for ethanolamine (run 2, pH 8, 37°C, mutant Q162E); Escherichia coli [Mori 2014]
- 16.7 s-1 for ethanolamine (reconstituted EAL (from EutB and EutC subunits), pH 7.5, 25°C); Salmonella enterica subsp. enterica serovar Typhimurium [Bovell 2013]
- 2.1 s-1 for ethanolamine (run 2, pH 8, 37°C, mutant E287D); Escherichia coli [Mori 2014]
- 20 s-1 for ethanolamine (run 1, pH 8, 37°C, mutant Q162A); Escherichia coli [Mori 2014]
- 22 s-1 for ethanolamine (at 0°C); Salmonella enterica subsp. enterica serovar Typhimurium [Warncke 1999]
- 22.7 s-1 for ethanolamine (purified EAL, pH 7.5, 25°C); Salmonella enterica subsp. enterica serovar Typhimurium [Bovell 2013]
- 3-6 s-1 for ethanolamine (run 2, pH 8, 37°C, mutant N193D); Escherichia coli [Mori 2014]
- 30 s-1 for ethanolamine; Salmonella enterica subsp. enterica serovar Typhimurium [Poyner 2006]
- 440 s-1 for ethanolamine (run 2, pH 8, 37°C, wild-type); Escherichia coli [Mori 2014]
- 52.2 s-1 for ethanolamine (wild-type); Salmonella enterica subsp. enterica serovar Typhimurium [Sun 2008]
- 55 s-1 for ethanolamine (at 22 °C); Salmonella enterica subsp. enterica serovar Typhimurium [Warncke 1999]
- 6 s-1 for ethanolamine (run 2, pH 8, 37°C, mutant Q162H); Escherichia coli [Mori 2014]
- 770 s-1 for ethanolamine (run 1, pH 8, 37°C, wild-type); Escherichia coli [Mori 2014]
- 79 s-1 for ethanolamine (run 2, pH 8, 37°C, mutant R160K); Escherichia coli [Mori 2014]
- 8.5 s-1 for ethanolamine (R160K EAL); Salmonella enterica subsp. enterica serovar Typhimurium [Sun 2008]

References:
[Kaplan 1971] Kaplan, B.H.; Stadtman, E.R. Ethanolamine deaminase (Clostridium sp.) (1971), Methods Enzymol., 17B, 818-824.
[Scarlett 1976] Scarlett, F.A.; Turner, J.M. Microbial metabolism of amino alcohols. Ethanolamine catabolism mediated by coenzyme B12-dependent ethanolamine ammonia-lyase in Escherichia coli and Klebsiella aerogenes (1976), J. Gen. Microbiol., 95, 173-176.
[Diziol 1980] Diziol, P.; Haas, H.; Retey, J.; Graves, S.W.; Babior, B.M. The substrate-dependent steric course of the ethanolamine ammonia-lyase reaction (1980), Eur. J. Biochem., 106, 211-224.
[Grissom 1997] Grissom, C.B.; Natarajan, E. Use of magnetic field effects to study coenzyme B12-dependent reactions (1997), Methods Enzymol., 281, 235-247.
[O'Brien 1985] O'Brien, R.J.; Fox, J.A.; Kopczynski, M.G.; Babior, B.M. The mechanism of action of ethanolamine ammonia-lyase, an adenosylcobalamin-dependent enzyme. Evidence that the hydrogen transfer mechanism involves a second intermediate hydrogen carrier in addition to the cofactor (1985), J. Biol. Chem., 260, 16131-16136.
[Kaplan 1968] Kaplan, B.H.; Stadtman, E.R. Ethanolamine deaminase, a cobamide coenzyme-dependent enzyme. I. Purification, assay, and properties of the enzyme (1968), J. Biol. Chem., 243, 1787-1793.
[Bradbeer 1965] Bradbeer, C. The clostridial fermentations of choline and ethanolamine. II. Requirement for a cobamide coenzyme by an ethanolamine deaminase (1965), J. Biol. Chem., 240, 4675-4681.
[Pennington 1981] Pennington, S.J.; Jones, P.W.; Turner, J.M. The adenosylcobalamin-dependent ethanolamine ammonia-lyase of Escherichia coli (1981), Biochem. Soc. Trans., 9, 447.
[De Mot 1994] De Mot, R.; Nagy, I.; Schoofs, G.; Vanderleyden, J. Sequence of Rhodococcus gene cluster encoding the subunits of ethanolamine ammonia-lyase and an APC-like permease (1994), Can. J. Microbiol., 40, 403-407.
[Blackwell 1976] Blackwell, C.M.; Scarlett, F.A.; Turner, J.M. Ethanolamine catabolism by bacteria, including Escherichia coli (1976), Biochem. Soc. Trans., 4, 495-497.
[Joblin 1976] Joblin, K.N.; Johnson, A.W.; Lappert, M.F.; Wallis, O.C. Coenzyme B-12-dependent reactions. Part IV. Observations on the purification of ethanolamine ammonia-lyase (1976), Biochim. Biophys. Acta, 452, 262-270.
[Wallis 1979] Wallis, O.C.; Johnson, A.W.; Lappert, M.F. Studies on the subunit structure of the adenosylcobalamin-dependent enzyme ethanolamine ammonia-lyase (1979), FEBS Lett., 97, 196-199.
[Blackwell 1978] Blackwell, C.M.; Turner, J.M. Microbial metabolism of amino alcohols. Purification and properties of coenzyme B12-dependent ethanolamine ammonia-lyase of Escherichia coli (1978), Biochem. J., 175, 555-563.
[Roof 1988] Roof, D.M.; Roth, J.R. Ethanolamine utilization in Salmonella typhimurium (1988), J. Bacteriol., 170, 3855-3863.
[Faust 1992] Faust, L.P.; Babior, B.M. Overexpression, purification, and some properties of the AdoCbl-dependent ethanolamine ammonia-lyase from Salmonella typhimurium (1992), Arch. Biochem. Biophys., 294, 50-54.
[Faust 1990] Faust, L.R.; Connor, J.A.; Roof, D.M.; Hoch, J.A.; Babior, B.M. Cloning, sequencing, and expression of the genes encoding the adenosylcobalamin-dependent ethanolamine ammonia-lyase of Salmonella typhimurium (1990), J. Biol. Chem., 265, 12462-12466.
[Warncke 2005] Warncke, K. Characterization of the product radical structure in the Co(II)-product radical pair state of coenzyme B12-dependent ethanolamine deaminase by using three-pulse 2H ESEEM spectroscopy (2005), Biochemistry, 44, 3184-3193.
[Fukuoka 2005] Fukuoka, M.; Nakanishi, Y.; Hannak, R.B.; Krautler, B.; Toraya, T. Homoadenosylcobalamins as probes for exploring the active sites of coenzyme B12-dependent diol dehydratase and ethanolamine ammonia-lyase (2005), FEBS J., 272, 4787-4796.
[Mori 2004] Mori, K.; Bando, R.; Hieda, N.; Toraya, T. Identification of a reactivating factor for adenosylcobalamin-dependent ethanolamine ammonia lyase (2004), J. Bacteriol., 186, 6845-6854.
[Brinsmade 2005] Brinsmade, S.R.; Paldon, T.; Escalante-Semerena, J.C. Minimal functions and physiological conditions required for growth of Salmonella enterica on ethanolamine in the absence of the metabolosome (2005), J. Bacteriol., 187, 8039-8046.
[Poyner 2006] Poyner, R.R.; Anderson, M.A.; Bandarian, V.; Cleland, W.W.; Reed, G.H. Probing nitrogen-sensitive steps in the free-radical-mediated deamination of amino alcohols by ethanolamine ammonia-lyase (2006), J. Am. Chem. Soc., 128, 7120-7121.
[Jones 2007] Jones, A.R.; Hay, S.; Woodward, J.R.; Scrutton, N.S. Magnetic field effect studies indicate reduced geminate recombination of the radical pair in substrate-bound adenosylcobalamin-dependent ethanolamine ammonia lyase (2007), J. Am. Chem. Soc., 129, 15718-15727.
[Sun 2006] Sun, L.; Warncke, K. Comparative model of EutB from coenzyme B12-dependent ethanolamine ammonia-lyase reveals a beta8alpha8, TIM-barrel fold and radical catalytic site structural features (2006), Proteins, 64, 308-319.
[Nikolakakis 2009] Nikolakakis, K.; Ohtaki, A.; Newton, K.; Chworos, A.; Sagermann, M. Preliminary structural investigations of the Eut-L shell protein of the ethanolamine ammonia-lyase metabolosome of Escherichia coli (2009), Acta Crystallogr. Sect. F, 65, 128-132.
[Bender 2008] Bender, G.; Poyner, R.R.; Reed, G.H. Identification of the substrate radical intermediate derived from ethanolamine during catalysis by ethanolamine ammonia-lyase (2008), Biochemistry, 47, 11360-11366.
[Sun 2008] Sun, L.; Groover, O.A.; Canfield, J.M.; Warncke, K. Critical role of arginine 160 of the EutB protein subunit for active site structure and radical catalysis in coenzyme B12-dependent ethanolamine ammonia-lyase (2008), Biochemistry, 47, 5523-5535.
[Robertson 2009] Robertson, W.D.; Warncke, K. Photolysis of adenosylcobalamin and radical pair recombination in ethanolamine ammonia-lyase probed on the micro- to millisecond time scale by using time-resolved optical absorption spectroscopy (2009), Biochemistry, 48, 140-147.
[Zhu 2008] Zhu, C.; Warncke, K. Reaction of the Co(II)-substrate radical pair catalytic intermediate in coenzyme B12-dependent ethanolamine ammonia-lyase in frozen aqueous solution from 190 to 217 K (2008), Biophys. J., 95, 5890-5900.
[Warncke 1999] Warncke, K.; Schmidt, J.C.; Ke, S. Identification of a rearranged-substrate, product radical intermediate and the contribution of a product radical trap in vitamin B12 coenzyme-dependent ethanolaminene deaminase catalysis (1999), J. Am. Chem. Soc., 121, 10522-10528.
[Wang 2008] Wang, M.; Warncke, K. Kinetic and thermodynamic characterization of Co(II)-substrate radical pair formation in coenzyme B12-dependent ethanolamine ammonia-lyase in a cryosolvent system by using time-resolved, full-spectrum continuous-wave electron paramagnetic resonance spectr (2008), J. Am. Chem. Soc., 130, 4846-4858.
[Jones 2009] Jones, A.R.; Woodward, J.R.; Scrutton, N.S. Continuous wave photolysis magnetic field effect investigations with free and protein-bound alkylcobalamins (2009), J. Am. Chem. Soc., 131, 17246-17253.
[Tsoy 2009] Tsoy, O.; Ravcheev, D.; Mushegian, A. Comparative genomics of ethanolamine utilization (2009), J. Bacteriol., 191, 7157-7164.
[Akita 2010] Akita, K.; Hieda, N.; Baba, N.; Kawaguchi, S.; Sakamoto, H.; Nakanishi, Y.; Yamanishi, M.; Mori, K.; Toraya, T. Purification and some properties of wild-type and N-terminal-truncated ethanolamine ammonia-lyase of Escherichia coli (2010), J. Biochem., 147, 83-93.
[Sagermann 2009] Sagermann, M.; Ohtaki, A.; Nikolakakis, K. Crystal structure of the EutL shell protein of the ethanolamine ammonia lyase microcompartment (2009), Proc. Natl. Acad. Sci. USA, 106, 8883-8887.
[Shibata 2010a] Shibata, N.; Tamagaki, H.; Ohtsuki, S.; Hieda, N.; Akita, K.; Komori, H.; Shomura, Y.; Terawaki, S.; Toraya, T.; Yasuoka, N.; Higuchi, Y. Expression, crystallization and preliminary X-ray crystallographic study of ethanolamine ammonia-lyase from Escherichia coli (2010), Acta Crystallogr. Sect. F, 66, 709-711.
[Shibata 2011] Shibata, N.; Higuchi, Y.; Toraya, T. How coenzyme B12-dependent ethanolamine ammonia-lyase deals with both enantiomers of 2-amino-1-propanol as substrates: structure-based rationalization (2011), Biochemistry, 50, 591-598.
[Zhu 2010] Zhu, C.; Warncke, K. Kinetic isolation and characterization of the radical rearrangement step in coenzyme B12-dependent ethanolamine ammonia-lyase (2010), J. Am. Chem. Soc., 132, 9610-9615.
[Robertson 2011] Robertson, W.D.; Wang, M.; Warncke, K. Characterization of protein contributions to cobalt-carbon bond cleavage catalysis in adenosylcobalamin-dependent ethanolamine ammonia-lyase by using photolysis in the ternary complex (2011), J. Am. Chem. Soc., 133, 6968-6977.
[Shibata 2010b] Shibata, N.; Tamagaki, H.; Hieda, N.; Akita, K.; Komori, H.; Shomura, Y.; Terawaki, S.; Mori, K.; Yasuoka, N.; Higuchi, Y.; Toraya, T. Crystal structures of ethanolamine ammonia-lyase complexed with coenzyme B12 analogs and substrates (2010), J. Biol. Chem., 285, 26484-26493.
[Bovell 2013] Bovell, A.M.; Warncke, K. The structural model of Salmonella typhimurium ethanolamine ammonia-lyase directs a rational approach to the assembly of the functional [(EutB-EutC)2]3 oligomer from isolated subunits (2013), Biochemistry, 52, 1419-1428.
[Mori 2014] Mori, K.; Oiwa, T.; Kawaguchi, S.; Kondo, K.; Takahashi, Y.; Toraya, T. Catalytic roles of substrate-binding residues in coenzyme B12-dependent ethanolamine ammonia-lyase (2014), Biochemistry, 53, 2661-2671.
[Kohne 2017] Kohne, M.; Zhu, C.; Warncke, K. Two dynamical regimes of the substrate radical rearrangement reaction in B12-dependent ethanolamine ammonia-lyase resolve contributions of native protein configurations and collective configurational fluctuations to catalysis (2017), Biochemistry, 56, 3257-3264 .
[Jones 2015] Jones, A.R.; Rentergent, J.; Scrutton, N.S.; Hay, S. Probing reversible chemistry in coenzyme B12 -dependent ethanolamine ammonia lyase with kinetic isotope effects (2015), Chemistry, 21, 8826-8831 .